dTDP-D-galactose:NAD+ 6-oxidoreductase
KEGG reaction R03826

Equation:
dTDP-galactose + H2O + 2 NAD+ <=> dTDP-D-galacturonate + 2 NADH + 2 H+

Compounds:
* H2O (C00001, H2O)
* NAD+ (C00003, C21H28N7O14P2)
* NADH (C00004, C21H29N7O14P2)
* H+ (C00080, H)
* dTDP-galactose (C02097, C16H26N2O16P2)
* dTDP-D-galacturonate (C03034, C16H24N2O17P2)

Substrate-product pairs:
* NAD+ / NADH (RC00001)
* dTDP-galactose / dTDP-D-galacturonate (RC00291)

Enzymes:
* dTDP-galactose 6-dehydrogenase (EC 1.1.1.186)

Comment:
* NADP+ (see R07150)
